# C5x-C6a:N1x+*-*+O6a:C1x+O5x-C1b+O6a; N1x-N1a:C5x-*:C1x-C1b
KEGG reaction class RC00931 (atom-type changes at the reaction centre, the different atoms and the matched atoms)

## Substrate-product pairs
- N-(6-Aminohexanoyl)-6-aminohexanoate / 1,8-Diazacyclotetradecane-2,9-dione
- Glycylglycine / 2,5-Dioxopiperazine
- 6-Aminohexanoate / epsilon-Caprolactam
- [N-(6-Aminohexanoyl)]n / 6-Aminohexanoate cyclic oligomer

## Reactions
- 1,8-Diazacyclotetradecane-2,9-dione + H2O <=> N-(6-Aminohexanoyl)-6-aminohexanoate (R03448)
- 2,5-Dioxopiperazine + H2O <=> Glycylglycine (R03810)
- epsilon-Caprolactam + H2O <=> 6-Aminohexanoate (R05356)
- 6-Aminohexanoate cyclic oligomer + H2O <=> [N-(6-Aminohexanoyl)]n (R10978)

## Pathways
- Caprolactam degradation (rn00930)
- Metabolic pathways (rn01100)
- Microbial metabolism in diverse environments (rn01120)

## Orthologs
- 6-aminohexanoate-cyclic-dimer hydrolase [EC:3.5.2.12] (K01471)
- 6-aminohexanoate-oligomer endohydrolase [EC:3.5.1.117] (K19963)
